Relations of Homo sapiens HSF2BP in Comparative Toxicogenomics Database, through Pathway Commons
Gene-to-gene relations here were derived automatically, often by joining two papers through a shared chemical. They need not mean that one gene acts on the other.

HSF2BP has its expression controlled by TGFB1 [PMID 30165855].
HSF2BP is affected by 17beta-estradiol [PMID 30165855]; CGP 52608 [PMID 28238834]; N(alpha)-methyl-L-tryptophan [PMID 31054353]; aflatoxin B1 [PMID 27153756]; all-trans-retinoic acid [PMID 33167477]; benzo[a]pyrene [PMID 22316170]; bis(2-ethylhexyl) phthalate [PMID 31163220]; chloropicrin [PMID 26352163]; cisplatin [PMID 27392435]; malathion [PMID 37047231]; silicon dioxide [PMID 25351596, 25895662]; sunitinib [PMID 31533062]; urethane [PMID 28818685]; valproic acid [PMID 29154799].
HSF2BP is in a complex with RORA.